Curated lipid reactions of one Loxosceles arizonica enzyme (SwissLipids):

- N-hexanoyl-sphing-4-enine-1-phosphocholine => choline + N-(hexanoyl)-sphing-4-enine-1,3-cyclic phosphate [RHEA:60621]
- 1-octanoyl-sn-glycero-3-phosphocholine => 1-octanoyl-sn-glycero-2,3-cyclic phosphate + choline [RHEA:60613]
- 1-tetradecanoyl-sn-glycero-3-phosphocholine => 1-tetradecanoyl-sn-glycero-2,3-cyclic phosphate + choline [RHEA:60605]
- N-(dodecanoyl)-sphing-4-enine-1-phosphocholine => choline + N-dodecanoyl-sphing-4-enine-1,3-cyclic phosphate [RHEA:60637]
- N-dodecanoyl-heptadecasphing-4-enine-1-phosphoethanolamine => ethanolamine + N-dodecanoyl-heptadecasphing-4-enine-1,3-cyclic phosphate [RHEA:60617]
- 1-tetradecanoyl-sn-glycero-3-phosphoethanolamine => 1-tetradecanoyl-sn-glycero-2,3-cyclic phosphate + ethanolamine [RHEA:60609]

The entry described above is Sphingomyelinase D-like protein {ECO:0000313|EMBL:AJV88487.1} (Dermonecrotic toxin LarSicTox-betaID1, A0A0D4WTV1), Loxosceles arizonica.